Potential targets of helper component proteinase (HCPro) in the antiviral RNA silencing pathway
The HCPro from the Potyviridae family: an enviable multitasking Helper Component that every virus would like to have. Adrián A. Valli, et al. Mol Plant Pathol. 2018 Mar;19(3):744-763. PMC6638112, F2

Potential targets of helper component proteinase (HCPro) in the antiviral RNA silencing pathway. Simplified schematic representation of the RNA silencing‐mediated defences in plants that are deployed against RNA viruses. Steps of the cascade at which HCPro from different potyvirids may be acting in order to block this defensive response are indicated. AGO, Argonaute protein; DCL, Dicer‐like protein; DRB, double‐stranded RNA‐binding protein; HEN1, HUA enhancer 1; RDR, RNA‐dependent RNA polymerase; RISC, RNA‐induced silencing complex; SGS3, supressor of gene silencing 3.
